A lipid-related gene of Mus musculus (LIPID MAPS Proteome Database).

EC Number: 3.1.27.-
Summary: This gene encodes a member of the pancreatic ribonuclease A superfamily and is a potent inducer of neovascularization. The encoded protein is a secreted multifunctional tRNA-specific ribonuclease that promotes angiogenesis in response to angiogenetic stimuli such as hypoxia, mediates stress-induced translational repression by cleaving cellular tRNAs, stimulates cell proliferation by mediating rRNA transcription in prostate cancer cells, and is involved in neurite pathfinding. This gene resides in a cluster of highly related genes. It shares dual promoters and 5' exons with the ribonuclease, RNase A family 4 gene. Two alternatively spliced variants, with different 5' exons but the same coding exon, have been identified. Multiple pseudogenes have been found for this gene. [provided by RefSeq, Jun 2009]
Function: Binds to actin on the surface of endothelial cells; once bound, angiogenin is endocytosed and translocated to the nucleus. Stimulates ribosomal RNA synthesis including that containing the initiation site sequences of 45S rRNA. Cleaves tRNA within anticodon loops to produce tRNA-derived stress-induced fragments (tiRNAs) which inhibit protein synthesis and triggers the assembly of stress granules (SGs). Angiogenin induces vascularization of normal and malignant tissues. Angiogenic activity is regulated by interaction with RNH1 in vivo (By similarity). {ECO:0000250}.
Similarity: Belongs to the pancreatic ribonuclease family. {ECO:0000305}.
Subcellular Location: Secreted, extracellular space, extracellular matrix, basement membrane {ECO:0000250}. Nucleus, nucleolus {ECO:0000250}. Note=Rapidly endocytosed by target cells and translocated to the nucleus where it accumulates in the nucleolus and binds to DNA. {ECO:0000250}.
Subunit: Interacts with and forms a tight 1:1 complex with RNH1. Dimerization of two such complexes may occur (By similarity). {ECO:0000250}.
GO function: actin binding (ISS); copper ion binding (ISS); DNA binding (IEA); endonuclease activity (IEA); heparin binding (ISS); receptor binding (ISS); ribonuclease activity (ISS); RNA binding (IC)
GO process: actin filament polymerization (ISS); activation of phospholipase A2 activity (ISS); activation of phospholipase C activity (ISS); angiogenesis (ISS); cell differentiation (IEA); central nervous system development (NAS); diacylglycerol biosynthetic process (ISS); negative regulation of smooth muscle cell proliferation (ISS); negative regulation of translation (IEA); positive regulation of endothelial cell proliferation (ISS); positive regulation of protein secretion (ISS); response to hypoxia (ISS); RNA phosphodiester bond hydrolysis (IDA); rRNA transcription (ISS)
GO component: angiogenin-PRI complex (ISS); basal lamina (ISS); extracellular region (TAS); extracellular space (ISS); growth cone (IDA); neuronal cell body (IDA); nucleolus (ISS); nucleus (ISS)
Domains: Pancreatic ribonuclease; Ribonuclease A, active site; Ribonuclease A-domain

This is Ang, angiogenin, ribonuclease, RNase A family, 5 (Mus musculus).